EC 1.14.11.26: deacetoxycephalosporin-C hydroxylase (BRENDA) (part 1 of 2)
Synonyms: cefF, Cephalosporin biosynthesis expandase/hydroxylase, DACS, DAOC hydroxylase, DAOC synthase, DAOC/DAC synthase, DAOCS, deacetoxycephalosporin C hydroxylase, deacetoxycephalosporin C synthase, deacetylcephalosporin C synthase
KEGG pathways: Biosynthesis of secondary metabolites; Penicillin and cephalosporin biosynthesis
MetaCyc pathways: deacetylcephalosporin C biosynthesis

Protein in Streptomyces clavuligerus: native enzyme and recombinant enzyme expressed in Escherichia coli, enzyme catalyzes both reaction of EC 1.14.20.1 and of EC 1.14.11.26 [Dotzlaf 1989]; monofunctional enzyme [Jensen 1985]; also has slight activity of EC 1.14.20.1, ring expansion reaction of penicillin N [Baker 1991]; studied in [Stok 2006, Wei 2005]; cefF (P42220) [Goo 2009, Balakrishnan 2016]; cefF (P42220) (gene cefF) [An 2012]
Natural substrates and products in Streptomyces clavuligerus: penicillin N + 2-oxoglutarate + O2 -> ? + succinate + CO2 [Wei 2005]; deacetoxycephalosporin C + 2-oxoglutarate + O2 -> deacetylcephalosporin C + succinate + CO2 [Goo 2009, An 2012, Balakrishnan 2016]
Substrates and products in Streptomyces clavuligerus: 3-exomethylenecephalosporin C + 2-oxoglutarate + O2 -> deacetylcephalosporin C + succinate + CO2 + H2O [Dotzlaf 1989]; 3-exo-methylenecephalosporin C + 2-oxoglutarate + O2 -> deacetoxycephalosporin C + succinate + CO2 (37% of activity with deacetoxycephalosporin C) [Baker 1991]; deacetoxycephalosporin C + 2-oxoglutarate + O2 -> deacetylcephalosporin C + succinate + CO2 [Baker 1991, Stok 2006, Wei 2005]; ampicillin + 2-oxoglutarate + O2 -> ? + succinate + CO2 [Stok 2006]; penicillin G + 2-oxoglutarate + O2 -> ? + succinate + CO2 [Stok 2006, Wei 2005]; penicillin N + 2-oxoglutarate + O2 -> succinate + CO2 + ? [Stok 2006]; phenylacetyl-7-aminodeacetoxycephalosporanic acid + 2-oxoglutarate + O2 -> phenylacetyl-7-aminodeacetylcephalosporin + succinate + CO2 [Stok 2006, Wei 2005]; cephalosporin G + 2-oxoglutarate + O2 -> deacetylcephalosporin G + succinate + CO2 (the wild-type enzyme shows negligible activity toward cephalosporin G, an unnatural and less expensive substrate analogue, but diverse enzyme mutants show increased to high activity with cephalosporin G, overview) [Balakrishnan 2016]
Metals and ions in Streptomyces clavuligerus: Fe2+ (required, Ka-value 0.008 mM) [Dotzlaf 1989]; Fe2+ (required, without Fe2+, less than 2% of maximum activity) [Baker 1991]; Fe2+ cannot be replaced by Mg2+, Mn2+, Ca2+, Co2+, Cu2+, Ni2+ or Zn2+ [Baker 1991]; Fe2+ (Fe2+-dependent) [Wei 2005]; Fe2+ (acts as cofactor, the iron-binding centre in this family of enzymes essentially provides versatility and flexibility in catalysing a variety of oxidative reactions that include desaturation, ring expansion, and hydroxylation) [Goo 2009]; Fe2+ (required) [An 2012]; Fe2+ (dependent on, required for catalysis) [Balakrishnan 2016]
Activators (+) in Streptomyces clavuligerus: ascorbate [Dotzlaf 1989]; dithiothreitol [Dotzlaf 1989, Baker 1991]; glutathione (reduced) [Baker 1991]; ascorbate (required) [Balakrishnan 2016]
Inhibitors (-) in Streptomyces clavuligerus: 5,5'-dithiobis-2-nitrobenzoic acid (reactivation by dithiothreitol) [Dotzlaf 1989]; ampicillin [Dotzlaf 1989]; Co2+ (inhibition in decreasing order, Zn2+, Co2+, Ni2+) [Dotzlaf 1989]; EDTA [Dotzlaf 1989]; iodoacetic acid [Dotzlaf 1989]; N-ethylmaleimide [Dotzlaf 1989]; Ni2+ (inhibition in decreasing order, Zn2+, Co2+, Ni2+) [Dotzlaf 1989]; o-phenanthroline [Dotzlaf 1989]; p-hydroxymercuribenzoate [Dotzlaf 1989]; penicillin G [Dotzlaf 1989]; Penicillin V [Dotzlaf 1989]; Zn2+ (inhibition in decreasing order, Zn2+, Co2+, Ni2+) [Dotzlaf 1989]; 5,5'-dithiobis-2-nitrobenzoic acid (1 mM, no residual activity) [Baker 1991]; EDTA (0.5 mM, no residual activity) [Baker 1991]; iodoacetic acid (1 mM, 19% residual activity) [Baker 1991]; N-ethylmaleimide (1 mM, no residual activity) [Baker 1991]; o-phenanthroline (0.5 mM, no residual activity) [Baker 1991]; p-hydroxymercuribenzoate (0.1 mM, no residual activity) [Baker 1991]; Penicillin N (1 mM, 62% inhibition, competitive with deacetoxycephalosporin C) [Baker 1991]
Ki in Streptomyces clavuligerus: 0.12 mM for Penicillin N (pH 7.3, 29°C) [Baker 1991]
KM in Streptomyces clavuligerus: 0.004 mM for Penicillin N (mutant enzyme N304K) [Wei 2005]; 0.006 mM for Penicillin N (mutant enzyme C281Y) [Wei 2005]; 0.006 mM for Penicillin N (mutant enzyme I305L) [Wei 2005]; 0.006 mM for Penicillin N (mutant enzyme M73T) [Wei 2005]; 0.009 mM for Penicillin N (mutant enzyme G79E) [Wei 2005]; 0.009 mM for Penicillin N (mutant enzyme H244Q) [Wei 2005]; 0.009 mM for Penicillin N (mutant enzyme T91A) [Wei 2005]; 0.011 mM for Penicillin N (mutant enzyme L277Q) [Wei 2005]; 0.011 mM for Penicillin N (mutant enzyme M188I) [Wei 2005]; 0.012 mM for Penicillin N (mutant enzyme I305M) [Wei 2005]; 0.012 mM for Penicillin N (mutant enzyme V275I) [Wei 2005]; 0.013 mM for Penicillin N (mutant enzyme A106T) [Wei 2005]; 0.013 mM for Penicillin N (mutant enzyme V275I/I305M) [Wei 2005]; 0.014 mM for Penicillin N (wild type enzyme) [Wei 2005]; 0.016 mM for Penicillin N (mutant enzyme C155Y) [Wei 2005]; 0.047 mM for Penicillin N (mutant enzyme M188V) [Wei 2005]; 0.092 mM for Penicillin N (mutant enzyme C155Y/Y184/V275I/C281Y) [Wei 2005]; 0.19 mM for penicillin G (mutant enzyme C155Y/Y184/V275I/C281Y) [Wei 2005]; 0.22 mM for penicillin G (mutant enzyme N304K) [Wei 2005]; 0.25 mM for penicillin G (mutant enzyme V275I/I305M) [Wei 2005]; 0.295 mM for Penicillin N (mutant enzyme Y184H) [Wei 2005]; 0.66 mM for penicillin G (mutant enzyme I305L) [Wei 2005]; 0.68 mM for penicillin G (mutant enzyme C281Y) [Wei 2005]; 0.74 mM for penicillin G (mutant enzyme M73T) [Wei 2005]; 0.75 mM for penicillin G (mutant enzyme G79E) [Wei 2005]; 0.75 mM for penicillin G (mutant enzyme I305M) [Wei 2005]; 0.76 mM for penicillin G (mutant enzyme M188V) [Wei 2005]; 0.95 mM for penicillin G (mutant enzyme Y184H) [Wei 2005]; 1.02 mM for penicillin G (mutant enzyme L277Q) [Wei 2005]; 1.36 mM for penicillin G (mutant enzyme T91A) [Wei 2005]; 1.39 mM for penicillin G (mutant enzyme H244Q) [Wei 2005]; 1.68 mM for penicillin G (mutant enzyme V275I) [Wei 2005]; 1.76 mM for penicillin G (mutant enzyme C155Y) [Wei 2005]; 1.77 mM for penicillin G (mutant enzyme A106T) [Wei 2005]; 1.96 mM for penicillin G (mutant enzyme M188I) [Wei 2005]; 2.58 mM for penicillin G (wild type enzyme) [Wei 2005]; 2.58 mM for cephalosporin G (pH 7.5, 25°C, recombinant wild-type enzyme) [Balakrishnan 2016]; 2.58 mM for cephalosporin G (pH 7.5, 25°C, recombinant mutant T90A/P72L/A311V) [Balakrishnan 2016]; 4.41 mM for cephalosporin G (pH 7.5, 25°C, recombinant mutant T90A/P72L/A311V/A40V/M229I/T273A/V171L/R182W/F267L/G108D) [Balakrishnan 2016]
KM in Streptomyces clavuligerus: 4.64 mM for cephalosporin G (pH 7.5, 25°C, recombinant mutant T90A/P72L/A311V/A40V/M229I/T273A) [Balakrishnan 2016]; 7.24 mM for cephalosporin G (pH 7.5, 25°C, recombinant mutant T90A/P72L/A311V/A40V/M229I/T273A/V171L/R182W/F267L) [Balakrishnan 2016]; 9.2 mM for cephalosporin G (pH 7.5, 25°C, recombinant mutant T90A/P72L/A311V/A40V/M229I/T273A/V171L/R182W/F267L) [Balakrishnan 2016]
kcat in Streptomyces clavuligerus: 0.0315 s-1 for penicillin G (mutant enzyme G79E) [Wei 2005]; 0.0453 s-1 for penicillin G (wild type enzyme) [Wei 2005]; 0.0453 s-1 for penicillin G (mutant enzyme A106T) [Wei 2005]; 0.0456 s-1 for penicillin G (mutant enzyme M188V) [Wei 2005]; 0.0476 s-1 for penicillin G (mutant enzyme C155Y) [Wei 2005]; 0.048 s-1 for Penicillin N (mutant enzyme C155Y/Y184/V275I/C281Y) [Wei 2005]; 0.048 s-1 for Penicillin N (mutant enzyme Y184H) [Wei 2005]; 0.0502 s-1 for penicillin G (mutant enzyme V275I) [Wei 2005]; 0.0507 s-1 for penicillin G (mutant enzyme M188I) [Wei 2005]; 0.0522 s-1 for penicillin G (mutant enzyme T91A) [Wei 2005]; 0.0564 s-1 for penicillin G (mutant enzyme N304K) [Wei 2005]; 0.0627 s-1 for penicillin G (mutant enzyme M73T) [Wei 2005]; 0.0698 s-1 for penicillin G (mutant enzyme H244Q) [Wei 2005]; 0.0744 s-1 for penicillin G (mutant enzyme C281Y) [Wei 2005]; 0.0759 s-1 for penicillin G (mutant enzyme I305L) [Wei 2005]; 0.0798 s-1 for penicillin G (mutant enzyme Y184H) [Wei 2005]; 0.084 s-1 for Penicillin N (mutant enzyme M188V) [Wei 2005]; 0.1036 s-1 for penicillin G (mutant enzyme L277Q) [Wei 2005]; 0.1398 s-1 for penicillin G (mutant enzyme C155Y/Y184/V275I/C281Y) [Wei 2005]; 0.1452 s-1 for penicillin G (mutant enzyme I305M) [Wei 2005]; 0.1458 s-1 for penicillin G (mutant enzyme V275I/I305M) [Wei 2005]; 0.178 s-1 for Penicillin N (mutant enzyme G79E) [Wei 2005]; 0.235 s-1 for Penicillin N (mutant enzyme C155Y) [Wei 2005]; 0.239 s-1 for Penicillin N (mutant enzyme M73T) [Wei 2005]; 0.247 s-1 for Penicillin N (mutant enzyme T91A) [Wei 2005]; 0.252 s-1 for Penicillin N (mutant enzyme V275I) [Wei 2005]; 0.26 s-1 for Penicillin N (mutant enzyme H244Q) [Wei 2005]; 0.273 s-1 for Penicillin N (mutant enzyme C281Y) [Wei 2005]; 0.277 s-1 for Penicillin N (mutant enzyme A106T) [Wei 2005]; 0.277 s-1 for Penicillin N (mutant enzyme M188I) [Wei 2005]; 0.284 s-1 for Penicillin N (mutant enzyme I305L) [Wei 2005]; 0.297 s-1 for Penicillin N (mutant enzyme L277Q) [Wei 2005]; 0.307 s-1 for Penicillin N (wild type enzyme) [Wei 2005]; 0.31 s-1 for Penicillin N (mutant enzyme I305M) [Wei 2005]; 0.316 s-1 for Penicillin N (mutant enzyme V275I/I305M) [Wei 2005]; 0.366 s-1 for Penicillin N (mutant enzyme N304K) [Wei 2005]; 0.055 s-1 for cephalosporin G (pH 7.5, 25°C, recombinant wild-type enzyme) [Balakrishnan 2016]; 0.122 s-1 for cephalosporin G (pH 7.5, 25°C, recombinant mutant T90A/P72L/A311V) [Balakrishnan 2016]; 0.326 s-1 for cephalosporin G (pH 7.5, 25°C, recombinant mutant T90A/P72L/A311V/A40V/M229I/T273A) [Balakrishnan 2016]
kcat in Streptomyces clavuligerus: 1.805 s-1 for cephalosporin G (pH 7.5, 25°C, recombinant mutant T90A/P72L/A311V/A40V/M229I/T273A/V171L/R182W/F267L) [Balakrishnan 2016]; 1.899 s-1 for cephalosporin G (pH 7.5, 25°C, recombinant mutant T90A/P72L/A311V/A40V/M229I/T273A/V171L/R182W/F267L/G108D) [Balakrishnan 2016]; 2.302 s-1 for cephalosporin G (pH 7.5, 25°C, recombinant mutant T90A/P72L/A311V/A40V/M229I/T273A/V171L/R182W/F267L) [Balakrishnan 2016]
kcat/KM in Streptomyces clavuligerus: 0.021 mM-1 s-1 for cephalosporin G (pH 7.5, 25°C, recombinant wild-type enzyme) [Balakrishnan 2016]; 0.047 mM-1 s-1 for cephalosporin G (pH 7.5, 25°C, recombinant mutant T90A/P72L/A311V) [Balakrishnan 2016]; 0.07 mM-1 s-1 for cephalosporin G (pH 7.5, 25°C, recombinant mutant T90A/P72L/A311V/A40V/M229I/T273A) [Balakrishnan 2016]; 0.249 mM-1 s-1 for cephalosporin G (pH 7.5, 25°C, recombinant mutant T90A/P72L/A311V/A40V/M229I/T273A/V171L/R182W/F267L) [Balakrishnan 2016]; 0.25 mM-1 s-1 for cephalosporin G (pH 7.5, 25°C, recombinant mutant T90A/P72L/A311V/A40V/M229I/T273A/V171L/R182W/F267L) [Balakrishnan 2016]; 0.43 mM-1 s-1 for cephalosporin G (pH 7.5, 25°C, recombinant mutant T90A/P72L/A311V/A40V/M229I/T273A/V171L/R182W/F267L/G108D) [Balakrishnan 2016]
Function in Streptomyces clavuligerus: metabolism (two enzymes, deacetoxycephalosporin C synthase and deacetoxycephalosporin C hydroxylase, are involved in the conversion of penicillin N into deacetylcephalosporin C in Streptomyces clavuligerus) [An 2012]; evolution (the enzyme belongs to the family of 2-oxoglutarate-dependent oxygenases) [Balakrishnan 2016]; metabolism (deacetylcephalosporin C synthase (DACS) transforms an inert methyl group of deacetoxycephalosporin C (DAOC) into an active hydroxyl group of deacetylcephalosporin C (DAC) during the biosynthesis of cephalosporins) [Balakrishnan 2016]; homology modeling of DACS structure [Balakrishnan 2016]; physiological function (the enzyme is involved in the biosynthesis of cephalosporins, it carries out a critical transformation of an inert cephem methyl group of deacetoxycephalosporin C (DAOC) into an active hydroxyl group of deacetylcephalosporin C (DAC) in the presence of iron, oxygen, ascorbic acid, and 2-oxoglutarate. It is a step which is chemically difficult to accomplish and which offers a second substitution site for derivatization in cephalosporins) [Balakrishnan 2016]
Localisation in Streptomyces clavuligerus: soluble [Jensen 1985]
Variants in Streptomyces clavuligerus: A106T (80% relative activity compared to the wild type enzyme using 1 mM penicillin G as substrate) [Wei 2005]; C155Y (90% relative activity compared to the wild type enzyme using 1 mM penicillin G as substrate) [Wei 2005]; C155Y/Y184H/V275I/C281Y (580% relative activity compared to the wild type enzyme using 1 mM penicillin G as substrate) [Wei 2005]; C281Y (200% relative activity compared to the wild type enzyme using 1 mM penicillin G as substrate) [Wei 2005]; G300V (410% relative activity compared to the wild type enzyme using 1 mM penicillin G as substrate) [Wei 2005]; G79E (90% relative activity compared to the wild type enzyme using 1 mM penicillin G as substrate) [Wei 2005]; H244Q (140% relative activity compared to the wild type enzyme using 1 mM penicillin G as substrate) [Wei 2005]; I305L (230% relative activity compared to the wild type enzyme using 1 mM penicillin G as substrate) [Wei 2005]; I305M (380% relative activity compared to the wild type enzyme using 1 mM penicillin G as substrate) [Wei 2005]; L277Q (270% relative activity compared to the wild type enzyme using 1 mM penicillin G as substrate) [Wei 2005]; M188I (90% relative activity compared to the wild type enzyme using 1 mM penicillin G as substrate) [Wei 2005]; M188V (150% relative activity compared to the wild type enzyme using 1 mM penicillin G as substrate) [Wei 2005]; M73T (180% relative activity compared to the wild type enzyme using 1 mM penicillin G as substrate) [Wei 2005]; N304K (220% relative activity compared to the wild type enzyme using 1 mM penicillin G as substrate) [Wei 2005]; T91A (110% relative activity compared to the wild type enzyme using 1 mM penicillin G as substrate) [Wei 2005]; V275I (270% relative activity compared to the wild type enzyme using 1 mM penicillin G as substrate) [Wei 2005]; V275I/I305M (500% relative activity compared to the wild type enzyme using 1 mM penicillin G as substrate) [Wei 2005]; Y184H (200% relative activity compared to the wild type enzyme using 1 mM penicillin G as substrate) [Wei 2005]; A177V (random mutagenesis, the mutant shows increased activity with cephalosporin G compared to the wild-type enzyme) [Balakrishnan 2016]; A311V (random mutagenesis) [Balakrishnan 2016]; E16G/T90A/T304A (random mutagenesis, the mutant shows increased activity with cephalosporin G compared to the wild-type enzyme) [Balakrishnan 2016]; E16G/T90A/T304A (site-directed mutagenesis, the mutant shows increased activity with cephalosporin G compared to the wild-type enzyme) [Balakrishnan 2016]
Variants in Streptomyces clavuligerus: E209Q (random mutagenesis, the mutant shows increased activity with cephalosporin G compared to the wild-type enzyme) [Balakrishnan 2016]; E82D (random mutagenesis, the mutant shows increased activity with cephalosporin G compared to the wild-type enzyme) [Balakrishnan 2016]; F267L (random mutagenesis, active site mutation, the mutant shows increased activity with cephalosporin G compared to the wild-type enzyme) [Balakrishnan 2016]; I193V (random mutagenesis, active site mutation, the mutant shows increased activity with cephalosporin G compared to the wild-type enzyme) [Balakrishnan 2016]; L236V (random mutagenesis, the mutant shows increased activity with cephalosporin G compared to the wild-type enzyme) [Balakrishnan 2016]; M184I (random mutagenesis, the mutant shows increased activity with cephalosporin G compared to the wild-type enzyme) [Balakrishnan 2016]; M229V (random mutagenesis) [Balakrishnan 2016]; mutagenic cefF library creation by random mutagenesis and screening of the mutant deacetylcephalosporin C synthase enzyme library, homology modeling of DACS structure and mapping of mutant positions. Process-level biotransformation reaction of cephalosporin G to deacetylcephalosporin G by mutants of deacetylcephalosporin C synthase. Deacetylcephalosporin G can be converted completely into hydroxymethyl-7-amino-cephalosporanic acid (HACA) in about 30 min by a subsequent reaction, thus facilitating scalability toward commercialization. Directed-evolution strategies such as random, semirational, rational, and computational methods are used for systematic engineering of DACS for improved activity with cephalosporin G [Balakrishnan 2016]; P186L (random mutagenesis and site-directed mutagenesis, the mutant shows increased activity with cephalosporin G compared to the wild-type enzyme) [Balakrishnan 2016]; P72L (random mutagenesis and site-directed mutagenesis, the mutant shows increased activity with cephalosporin G compared to the wild-type enzyme) [Balakrishnan 2016]; R182S (random mutagenesis, the mutant shows increased activity with cephalosporin G compared to the wild-type enzyme) [Balakrishnan 2016]; R182W (random mutagenesis, active site mutation, the mutant shows increased activity with cephalosporin G compared to the wild-type enzyme) [Balakrishnan 2016]; S251F (random mutagenesis, the mutant shows increased activity with cephalosporin G compared to the wild-type enzyme) [Balakrishnan 2016]; S260G (random mutagenesis, the mutant shows increased activity with cephalosporin G compared to the wild-type enzyme) [Balakrishnan 2016]
Variants in Streptomyces clavuligerus: T273A (random mutagenesis) [Balakrishnan 2016]; T90A (random mutagenesis) [Balakrishnan 2016]; T90A/A311V (site-directed mutagenesis, the mutant shows increased activity with cephalosporin G compared to the wild-type enzyme) [Balakrishnan 2016]; T90A/P72L (site-directed mutagenesis, the mutant shows increased activity with cephalosporin G compared to the wild-type enzyme) [Balakrishnan 2016]; T90A/P72L/A311V (site-directed mutagenesis, the mutant shows increased activity with cephalosporin G compared to the wild-type enzyme) [Balakrishnan 2016]; T90A/P72L/A311V/A40V/M229I/T273A (site-directed mutagenesis, the mutant shows increased activity with cephalosporin G compared to the wild-type enzyme) [Balakrishnan 2016]; T90A/P72L/A311V/A40V/M229I/T273A/M184I/I193V/F267L (site-directed mutagenesis, the mutant shows increased activity with cephalosporin G compared to the wild-type enzyme) [Balakrishnan 2016]; T90A/P72L/A311V/A40V/M229I/T273A/R182S (site-directed mutagenesis, the mutant shows increased activity with cephalosporin G compared to the wild-type enzyme) [Balakrishnan 2016]; T90A/P72L/A311V/A40V/M229I/T273A/S251F (site-directed mutagenesis, the mutant shows increased activity with cephalosporin G compared to the wild-type enzyme) [Balakrishnan 2016]; T90A/P72L/A311V/A40V/M229I/T273A/S260G (site-directed mutagenesis, the mutant shows increased activity with cephalosporin G compared to the wild-type enzyme) [Balakrishnan 2016]; T90A/P72L/A311V/A40V/M229I/T273A/V171L/F267L (site-directed mutagenesis, the mutant shows increased activity with cephalosporin G compared to the wild-type enzyme) [Balakrishnan 2016]; T90A/P72L/A311V/A40V/M229I/T273A/V171L/R182W/F267L (site-directed mutagenesis, the mutant shows highly increased activity with cephalosporin G compared to the wild-type enzyme) [Balakrishnan 2016]; T90A/P72L/A311V/A40V/M229I/T273A/V171L/R182W/F267L/A241V/V307A (site-directed mutagenesis, the mutant shows highly increased activity with cephalosporin G compared to the wild-type enzyme) [Balakrishnan 2016]; T90A/P72L/A311V/A40V/M229I/T273A/V171L/R182W/F267L/G108D (site-directed mutagenesis, the mutant shows highly increased activity with cephalosporin G compared to the wild-type enzyme) [Balakrishnan 2016]; T90A/P72L/A311V/A40V/M229I/T273A/V171L/R182W/F267L/N313D (site-directed mutagenesis, the mutant shows highly increased activity with cephalosporin G compared to the wild-type enzyme) [Balakrishnan 2016]; T90A/P72L/A311V/A40V/M229I/T273A/V171L/R182W/F267L/R91G (site-directed mutagenesis, the mutant shows highly increased activity with cephalosporin G compared to the wild-type enzyme) [Balakrishnan 2016]
Variants in Streptomyces clavuligerus: T90A/P72L/A311V/A40V/M229I/T273A/V171L/R182W/F267L/R91G/A241V/V307A (site-directed mutagenesis, the mutant shows highly increased activity with cephalosporin G compared to the wild-type enzyme) [Balakrishnan 2016]; T90A/P72L/A311V/A40V/M229I/T273A/V171L/R182W/F267L/T96S/A241V/V307A (site-directed mutagenesis, the mutant shows highly increased activity with cephalosporin G compared to the wild-type enzyme) [Balakrishnan 2016]; T90A/P72L/A311V/A40V/M229I/T273A/V171L/R182W/F267L/T96S/G255D/A280S (site-directed mutagenesis, the mutant shows highly increased activity with cephalosporin G compared to the wild-type enzyme) [Balakrishnan 2016]; T90A/P72L/A311V/A40V/M229I/T273A/V171L/R182W/F267L/V226I (site-directed mutagenesis, the mutant shows highly increased activity with cephalosporin G compared to the wild-type enzyme) [Balakrishnan 2016]; T90A/P72L/A311V/A40V/M229I/T273A/V221P (site-directed mutagenesis, the mutant shows increased activity with cephalosporin G compared to the wild-type enzyme) [Balakrishnan 2016]; T90A/P72L/A311V/F195L (site-directed mutagenesis, the mutant shows increased activity with cephalosporin G compared to the wild-type enzyme) [Balakrishnan 2016]; T90A/P72L/A311V/P7L/A237V (site-directed mutagenesis, the mutant shows increased activity with cephalosporin G compared to the wild-type enzyme) [Balakrishnan 2016]; T90A/P72L/A311V/P7L/T273A (site-directed mutagenesis, the mutant shows increased activity with cephalosporin G compared to the wild-type enzyme) [Balakrishnan 2016]; T90A/P72L/A311V/R250L (site-directed mutagenesis, the mutant shows increased activity with cephalosporin G compared to the wild-type enzyme) [Balakrishnan 2016]; T90A/P72L/A311V/V206I/A210V (site-directed mutagenesis, the mutant shows increased activity with cephalosporin G compared to the wild-type enzyme) [Balakrishnan 2016]; T90A/P72L/A311V/V206I/A210V/T273A (site-directed mutagenesis, the mutant shows increased activity with cephalosporin G compared to the wild-type enzyme) [Balakrishnan 2016]; V150A (random mutagenesis) [Balakrishnan 2016]; V171L (random mutagenesis, active site mutation, the mutant shows increased activity with cephalosporin G compared to the wild-type enzyme) [Balakrishnan 2016]; V171M (random mutagenesis, the mutant shows increased activity with cephalosporin G compared to the wild-type enzyme) [Balakrishnan 2016]; V221A (random mutagenesis) [Balakrishnan 2016]; V221H (site-directed mutagenesis, the mutant shows increased activity with cephalosporin G compared to the wild-type enzyme) [Balakrishnan 2016]
Variants in Streptomyces clavuligerus: V221P (site-directed mutagenesis, the mutant shows increased activity with cephalosporin G compared to the wild-type enzyme) [Balakrishnan 2016]; V221T (random mutagenesis and site-directed mutagenesis, the mutant shows increased activity with cephalosporin G compared to the wild-type enzyme) [Balakrishnan 2016]; V249I (random mutagenesis, the mutant shows increased activity with cephalosporin G compared to the wild-type enzyme) [Balakrishnan 2016]; Y38C (random mutagenesis) [Balakrishnan 2016]
Molecular weight in Streptomyces clavuligerus: 35000 Da (gel filtration) [Dotzlaf 1989]; 26200 Da (gel filtration) [Jensen 1985]
pH optimum in Streptomyces clavuligerus: 7 [Dotzlaf 1989]; 7.5 (assay at) [Balakrishnan 2016]
Temperature optimum in Streptomyces clavuligerus: 25 °C (assay at) [Balakrishnan 2016]
Temperature range in Streptomyces clavuligerus: 36 °C [Dotzlaf 1989]
pI in Streptomyces clavuligerus: 5.3 (isoelectric focusing) [Dotzlaf 1989]; 6.1 (isoelectric focusing) [Dotzlaf 1989]
pH stability in Streptomyces clavuligerus: 6.5-9 [Dotzlaf 1989]
Thermal stability in Streptomyces clavuligerus: 40 °C (stable up to) [Dotzlaf 1989]
Cloning in Streptomyces clavuligerus: expression in Escherichia coli [Dotzlaf 1989]; expressed in Escherichia coli Tuner(DE3) and BL21(DE3) cells [Wei 2005]; gene cefF, subcloning in Escherichia coli, functional expression in Acremonium chrysogenum strain CGMCC3.3795 via Agrobacterium tumefaciens-mediated transformation under the promoter of pcbC, leading to a reduction of the content of deacetoxycephalosporin C in the cephalosporin C fermentation broth, quantitative PCR expression analysis [An 2012]; geen cefF, recombinant exression of cefF library mutants, site-directed mutants, and wild-type enzyme in Escherichia coli strain BL21(DE3) [Balakrishnan 2016]
Purification in Streptomyces clavuligerus: native enzyme, partial, recombinant enzyme, to near homogenity [Dotzlaf 1989]; partial [Jensen 1985]; anion-exchange chromatography and gel filtration [Wei 2005]
Renaturation in Streptomyces clavuligerus: enzyme inactivated by 5,5-dithiobis-2-nitrobenzoic acid, complete reactivation by dithiothreitol [Dotzlaf 1989]
Names used in Streptomyces clavuligerus: DAOCS [Stok 2006, Wei 2005]; deacetoxycephalosporin C synthase [Stok 2006, Wei 2005]; DAOC synthase [An 2012]; cefF [Balakrishnan 2016]; DACS [Balakrishnan 2016]; deacetylcephalosporin C synthase [Balakrishnan 2016]

Protein in Acremonium chrysogenum: recombinant enzyme, catalyzes both reaction of EC 1.14.20.1 and of EC 1.14.11.26 [Ghag 1996]; catalyzes both reaction of EC 1.14.20.1 and of EC 1.14.11.26 [Lloyd 2004, Samson 1987, Wu 2005, Dotzlaf 1987]; enzyme catalyzes both reaction of EC 1.14.20.1 and of EC 1.14.11.26 [Baldwin 1987]; CEFEF (P11935) (formerly Cephalosporium acremonium, gene cefEF) [An 2012]
Natural substrates and products in Acremonium chrysogenum: deacetoxycephalosporin C + 2-oxoglutarate + O2 -> deacetylcephalosporin C + succinate + CO2 [An 2012]
Substrates and products in Acremonium chrysogenum: 7-aminodeacetoxycephalosporanic acid + 2-oxoglutarate + O2 -> 7-aminodeacetylcephalosporin + succinate + CO2 [Lloyd 2004]; cephalexin + 2-oxoglutarate + O2 -> ? + succinate + CO2 [Lloyd 2004]; deacetoxycephalosporin C + 2-oxoglutarate + O2 -> deacetylcephalosporin C + succinate + CO2 [Lloyd 2004, Dotzlaf 1987]; phenylacetyl-7-aminodeacetoxycephalosporanic acid + 2-oxoglutarate + O2 -> phenylacetyl-7-aminodeacetylcephalosporin + succinate + CO2 [Lloyd 2004]; deacetoxycephalosporin C + 2-oxoglutarate + O2 -> deacetylcephalosporin C + succinate + CO2 + H2O [Baldwin 1987]; 7-aminodeacetoxycephalosporanic acid + 2-oxoglutarate + O2 -> 7-aminodeacetylcephalosporin + succinate + CO2 (poor substrate) [Wu 2005]
Metals and ions in Acremonium chrysogenum: Fe2+ (required for both activities) [Dotzlaf 1987]; Fe2+ cannot be replaced by Mg2+, Mn2+, Ca2+, Co2+, Cu2+, Ni2+ or Zn2+ [Dotzlaf 1987]; Fe2+ (required) [An 2012]
Activators (+) in Acremonium chrysogenum: ammonium chloride [Baldwin 1987]; ammonium sulfate [Baldwin 1987]; ascorbate (required) [Baldwin 1987]; dithiothreitol (up to 30% activation in presence of dithiothreitol) [Baldwin 1987]
Inhibitors (-) in Acremonium chrysogenum: (2S,4S,6R,7R)-1-aza-7-((5R)-5-carboxypentanamidol)-4-methyl-8-oxo-5-thiatricyclo-(4,2,0,0)octane-2-carboxylate (reversible, 0.04 mM, 90% inhibition) [Baldwin 1987]; ammonium hydrogencarbonate (100-500 mM, complete inactivation) [Baldwin 1987]; bathophenanthroline [Baldwin 1987]; N-ethylmaleimide [Baldwin 1987]; 5,5'-dithiobis-2-nitrobenzoic acid (1 mM, 100% inhibition of hydroxylation reaction, EC 1.14.11.26) [Dotzlaf 1987]; Ca2+ (weak) [Dotzlaf 1987]; EDTA (0.6 mM, 83% inhibition of hydroxylation reaction, EC 1.14.11.26) [Dotzlaf 1987]; iodoacetic acid (1 mM, 2% inhibition of hydroxylation reaction, EC 1.14.11.26) [Dotzlaf 1987]; N-ethylmaleimide (1 mM, 97% inhibition of hydroxylation reaction, EC 1.14.11.26) [Dotzlaf 1987]; o-phenanthroline (0.6 mM, 100% inhibition of hydroxylation reaction, EC 1.14.11.26) [Dotzlaf 1987]; p-hydroxymercuribenzoate (1 mM, 100% inhibition of hydroxylation reaction, EC 1.14.11.26) [Dotzlaf 1987]; Zn2+ (strong) [Dotzlaf 1987]
KM in Acremonium chrysogenum: 0.02 mM for deacetoxycephalosporin C (pH 7.5, 36°C) [Dotzlaf 1987]; 0.022 mM for 2-oxoglutarate (pH 7.5, 36°C) [Dotzlaf 1987]
Specific activity in Acremonium chrysogenum: 0.127 µmol/min/mg (pH 7.5, 36°C) [Dotzlaf 1987]
Function in Acremonium chrysogenum: metabolism (the enzyme from Acremonium chrysogenum is bifunctional and catalyzes both the synthesis of deacetoxycephalosporin C from penicillin N, EC 1.14.20.1, as well as the hydroxylation of deacetoxycephalosporin C to deacetylcephalosporin C, EC 1.14.11.26. The activities are located on two different domains) [An 2012]; additional recombinant expression of gene cefF from Streptomyces clavuligerus in Acremonium chrysogenum strain CGMCC3.3795 leads to a reduction of the content of deacetoxycephalosporin C in the cephalosporin C fermentation broth, quantitative PCR expression analysis, overview [An 2012]
Variants in Acremonium chrysogenum: M306I (hydroxylation reaction of deacetoxycephalosporin C, EC 1.14.11.26, is abolished, 59% of wild-type ring expansion activity) [Lloyd 2004]; truncation of C-terminus to residue 310, 2fold enhancement of ring expansion reaction of penicillin G. Double mutant with truncation at residue 310 and M306I, selective catalyzation of ring expansion. Triple mutant with truncation at residue 310, M306I and N305L, selective catalization of ring expansion with improved kinetic parameters [Lloyd 2004]; N305L (107% of wild-type ring expansion activity, 85% of wild-type hydroxylation activity) [Lloyd 2004]; W82A (5.5% of wild-type ring expansion activity, 71% of wild-type hydroxylation activity) [Lloyd 2004]; W82A (ring expansion reaction of EC 1.14.20.1 is reduced) [Lloyd 2004]; W82S (44% of wild-type ring expansion activity, 18% of wild-type hydroxylation activity) [Lloyd 2004]; N305L (improved ability to convert penicillin analogs in ring expansion reaction of EC 1.14.20.1) [Wu 2005]; R308L (improved ability to convert penicillin analogs in ring expansion reaction of EC 1.14.20.1) [Wu 2005]
Subunits in Acremonium chrysogenum: structural model of enzyme [Lloyd 2004]; x * 40000, SDS-PAGE, x * 36642, calculated [Samson 1987]; x * 40000, SDS-PAGE [Baldwin 1987]; monomer (1 * 41000, SDS-PAGE) [Dotzlaf 1987]
Molecular weight in Acremonium chrysogenum: 36642 Da (x * 40000, SDS-PAGE, x * 36642, calculated) [Samson 1987]; 40000 Da (x * 40000, SDS-PAGE, x * 36642, calculated) [Samson 1987]; 40000 Da (x * 40000, SDS-PAGE) [Baldwin 1987]; 41000 Da (1 * 41000, SDS-PAGE) [Dotzlaf 1987]; 43000 Da (gel filtration) [Dotzlaf 1987]
pH optimum in Acremonium chrysogenum: 7.5 [Baldwin 1987]; 7.3 (hydroxylation reaction, EC 1.14.11.26) [Dotzlaf 1987]
Temperature optimum in Acremonium chrysogenum: 36-38 °C [Dotzlaf 1987]
pI in Acremonium chrysogenum: 6.3 (isoelectric focusing) [Dotzlaf 1987]
Stability in Acremonium chrysogenum: sodium phosphate and Bis/Tris buffers are inhibitory [Baldwin 1987]
Storage in Acremonium chrysogenum: -70°C, presence of dithiothreitol, stable for 4 weeks [Baldwin 1987]; 4°C, presence of dithiothreitol, half-life is 48 h [Baldwin 1987]
Cloning in Acremonium chrysogenum: gene cefEF [An 2012]
Purification in Acremonium chrysogenum: expression in Escherichia coli, overexpression as an insoluble and inactive enzyme, elaboration of refolding scheme resulting in highly active and moderately stable enzyme [Ghag 1996]
Application in Acremonium chrysogenum: synthesis (expression in Escherichia coli, overexpression as an insoluble and inactive enzyme, elaboration of refolding scheme resulting in highly active and moderately stable enzyme) [Ghag 1996]
Names used in Acremonium chrysogenum: Cephalosporin biosynthesis expandase/hydroxylase (UniProt) [An 2012]; DAOC/DAC synthase [An 2012]

References:
[Ghag 1996] Ghag, S.K.; Brems, D.N.; Hassell, T.C.; Yeh, W.K. Refolding and purification of Cephalosporium acremonium deacetoxycephalosporin C synthetase/hydroxylase from granules of recombinant Escherichia coli (1996), Biotechnol. Appl. Biochem., 24, 109-119.
[Dotzlaf 1989] Dotzlaf, J.E.; Yeh, W.K. Purification and properties of deacetoxycephalosporin C synthase from recombinant Escherichia coli and its comparison with the native enzyme purified from Streptomyces clavuligerus (1989), J. Biol. Chem., 264, 10219-10227.
[Lloyd 2004] Lloyd, M.D.; Lipscomb, S.J.; Hewitson, K.S.; Hensgens, C.M.H.; Baldwin, J.E.; Schofield, C.J. Controlling the substrate selectivity of deacetoxycephalosporin/deacetylcephalosporin C synthase (2004), J. Biol. Chem., 279, 15420-15426.
[Samson 1987] Samson, S.M.; Dotzlaf, J.E.; Slisz, M.L.; Becker, G.W.; Van Frank, R.M.; Veal, L.E.; Yeh, W.K.; Miller, J.R.; Queener, S.W.; Ingolia, T.D. Cloning and expression of the fungal expandase/hydroxylase gene involved in cephalosporin biosynthesis (1987), Bio/Technology, 5, 1207-1214.
[Baldwin 1987] Baldwin, J.E.; Adlington, R.M.; Coates, J.B.; Crabbe, M.J.; Crouch, N.P.; Keeping, J.W.; Knight, G.C.; Schofield, C.J.; Ting, H.H.; Vallejo, C.A.; et al. Purification and initial characterization of an enzyme with deacetoxycephalosporin C synthetase and hydroxylase activities (1987), Biochem. J., 245, 831-841.
[Wu 2005] Wu, X.B.; Fan, K.Q.; Wang, Q.H.; Yang, K.Q. C-terminus mutations of Acremonium chrysogenum deacetoxy/deacetylcephalosporin C synthase with improved activity toward penicillin analogs (2005), FEMS Microbiol. Lett., 246, 103-110.
[Jensen 1985] Jensen, S.E.; Westlake, D.W.S.; Wolfe, S. Deacetoxycephalosporin C synthetase and deacetoxycephalosporin C hydroxylase are two separate enzymes in Streptomyces clavuligerus (1985), J. Antibiot., 38, 263-265.
[Dotzlaf 1987] Dotzlaf, J.E.; Yeh, W.K. Copurification and characterization of deacetoxycephalosporin C synthetase/hydroxylase from Cephalosporium acremonium (1987), J. Bacteriol., 169, 1611-1618.
[Baker 1991] Baker, B.J.; Dotzlaf, J.E.; Yeh, W.K. Deacetoxycephalosporin C hydroxylase of Streptomyces clavuligerus. Purification, characterization, bifunctionality, and evolutionary implication (1991), J. Biol. Chem., 266, 5087-5093.
[Stok 2006] Stok, J.E.; Baldwin, J.E. Development of enzyme-linked immunosorbent assays for the detection of deacetoxycephalosporin C and isopenicillin N synthase activity (2006), Anal. Chim. Acta, 577, 153-162.
[Wei 2005] Wei, C.; Yang, Y.; Deng, C.; Liu, W.; Hsu, J.; Lin, Y.; Liaw, S.; Tsai, Y. Directed evolution of Streptomyces clavuligerus deacetoxycephalosporin C synthase for enhancement of penicillin G expansion (2005), Appl. Environ. Microbiol., 71, 8873-8880.
[Goo 2009] Goo, K.S.; Chua, C.S.; Sim, T.S. Directed evolution and rational approaches to improving Streptomyces clavuligerus deacetoxycephalosporin C synthase for cephalosporin production (2009), J. Ind. Microbiol. Biotechnol., 36, 619-633.
[An 2012] An, Y.; Dong, H.; Liu, G. Expression of cefF significantly decreased deacetoxycephalosporin C formation during cephalosporin C production in Acremonium chrysogenum (2012), J. Ind. Microbiol. Biotechnol., 39, 269-274.
[Balakrishnan 2016] Balakrishnan, N.; Ganesan, S.; Rajasekaran, P.; Rajendran, L.; Teddu, S.; Durairaaj, M. Modified deacetylcephalosporin C synthase for the biotransformation of semisynthetic cephalosporins (2016), Appl. Environ. Microbiol., 82, 3711-3720 .